F-box and leucine-rich repeat protein 18
KEGG ortholog K10284
Symbol: FBXL18

## Functional classification
  KEGG Orthology (KO) > Brite Hierarchies > Protein families: genetic information processing > Ubiquitin system
  Ubiquitin system > Ubiquitin ligases (E3) > Multi subunit type E3 > SCF complex > Target recognizing subunit (F-box)

## Genes in model organisms
  Homo sapiens (human): FBXL18
  Mus musculus (house mouse): Fbxl18
  Rattus norvegicus (rat): Fbxl18l1, Fbxl18
  Danio rerio (zebrafish): fbxl18

## References
  Liu Y et al. F-box protein Fbxl18 mediates polyubiquitylation and proteasomal degradation of the pro-apoptotic SCF subunit Fbxl7. Cell Death Dis 6:e1630 (2015) doi:10.1038/cddis.2014.585
